MNXR189556: L-Tyrosine, Tetrahydrobiopterin:Oxygen Oxidoreductase (3-Hydroxylating)

Reaction: 5,6,7,8-tetrahydrobiopterin + O2 + L-tyrosine = L-dopa + (6R)-L-erythro-6,7-dihydrobiopterin + H2O
Mass and charge balanced.
EC numbers: 1.14.16.2 (tyrosine 3-monooxygenase)

The same reaction in each source database:
- BiGG HMR_6728 (L-Tyrosine, Tetrahydrobiopterin:Oxygen Oxidoreductase (3-Hydroxylating)): H2O H2O + 6,7-Dihydrobiopterin + 3,4-Dihydroxy-L-phenylalanine = O2 O2 + L-Tyrosine + Tetrahydrobiopterin
- SABIO-RK 1901: L-Tyrosine + O2 + Tetrahydrobiopterin = H2O + 6,7-Dihydrobiopterin + L-Dopa
